An enzyme

Reaction:
- menth-8-ene-1,2-diol + NAD+ = 1-hydroxymenth-8-en-2-one + NADH + H+ (general reaction)
- (1) (1S,2S,4R)-menth-8-ene-1,2-diol + NAD+ = (1S,4R)-1-hydroxymenth-8-en-2-one + NADH + H+
- (2) (1R,2R,4S)-menth-8-ene-1,2-diol + NAD+ = (1R,4S)-1-hydroxymenth-8-en-2-one + NADH + H+

Reactions in KEGG:
- p-Menth-8-ene-1,2-diol + NAD+ <=> 1-Hydroxy-p-menth-8-en-2-one + NADH + H+ (R08919)
- Limonene-1,2-diol + NAD+ <=> (1S,4R)-1-Hydroxy-2-oxolimonene + NADH + H+ (R06399)
- (1R,2R,4S)-Limonene-1,2-diol + NAD+ <=> (1R,4S)-1-Hydroxy-2-oxolimonene + NADH + H+ (R09388)

Substrates:
- menth-8-ene-1,2-diol; NAD+; (1S,2S,4R)-menth-8-ene-1,2-diol; (1R,2R,4S)-menth-8-ene-1,2-diol

Products:
- 1-hydroxymenth-8-en-2-one; NADH; H+; (1S,4R)-1-hydroxymenth-8-en-2-one; (1R,4S)-1-hydroxymenth-8-en-2-one

Pathways:
- Limonene and pinene degradation (map00903)
- Microbial metabolism in diverse environments (map01120)

The enzyme described above: limonene-1,2-diol dehydrogenase
EC 1.1.1.297
Class: Oxidoreductases > Acting on the CH-OH group of donors > With NAD+ or NADP+ as acceptor
Systematic name: menth-8-ene-1,2-diol:NAD+ oxidoreductase
Also called: NAD+-dependent limonene-1,2-diol dehydrogenase

Comment:
- While the enzyme from the Gram-positive bacterium Rhodococcus erythropolis DCL14 can use both (1S,2S,4R)- and (1R,2R,4S)-menth-8-ene-1,2-diol as substrate, activity is higher with (1S,2S,4R)-menth-8-ene-1,2-diol as substrate.

History:
- EC 1.1.1.297 created 2008

References:
- van der Werf MJ et al. Rhodococcus erythropolis DCL14 contains a novel degradation pathway for limonene. Appl Environ Microbiol 65:2092-102 (1999) PMID:10224006
